# The K+ Transporter (Trk) Family (TC 2.A.38)

Transporter Classification Database family. Class 2: Electrochemical Potential-driven Transporters; subclass 2.A: Porters (uniporters, symporters, antiporters). Superfamily: VIC Superfamily.

The proteins of the Trk family are derived from Gram-negative and Gram-positive bacteria, yeast and plants. The proteins of E. coli K12 (TrkH and TrkG) as well as several yeast and plant proteins have been functionally and topologically characterized. While TrkH is generally present in E. coli and other enteric bacteria, TrkG is encoded by a foreign gene located within the prophage rac region of the E. coli K12 chromosome. TrkG is not present in several other E. coli strains. The sizes of the Trk family members vary from 423 residues to 1235 residues. The bacterial proteins are of 423-558 residues, the Triticum aestivum protein is 533 residues, and the yeast proteins vary between 841 and 1241 residues. These proteins possess 8 putative transmembrane α-helical spanners. An 8 TMS topology with N- and C-termini on the inside, has been established for AtHKT1 of A. thaliana (Kato et al., 2001) and Trk2 of S. cerevisiae (Zeng et al., 2004). This folding pattern resembles quadruplicated primitive K+ channels of the VIC superfamily (TC #1.A.1) instead of typical 12 TMS carriers (Matsuda et al., 2004). As homology has been established between Trk carriers and VIC family channels, the latter were presumably the precursors of the former.

The phylogenetic tree reveals that the proteins cluster according to phylogeny of the source organism with (1) the Gram-negative bacterial Trk proteins, (2) the Gram-negative and Gram-positive bacterial Ktr proteins, (3) the yeast proteins and (4) the plant proteins comprising four distinct clusters (Saier et al., 1999). S. cerevisiae possesses two paralogues, high- and low-affinity K+ transporters.

The KtrAB system of Vibrio alginolyticus consists of a cytoplasmic ATP-binding regulatory subunit, KtrA (Kroning et al., 2007), shared by several other K+ transporters and channels including an integral membrane protein, KtrB, which is very similar to NtpJ of E. hirae and distantly related to TrkH of E. coli (Nakamura et al., 1998b). KtrA binds ATP to a β-α-β-Rossman fold. Other nucleotides bound, but only ATP bound with high affinity and changed the conformation of KtrA so that KtrA and KtrB associate (Kroning et al., 2007) in vivo, both ATP and ΔΨ were required for transport activity. All of these systems may be multicomponent. However, the integral membrane constituents have been proposed to exhibit a basic structure of four consecutive M1-P-loop-M2 motifs analogous to the KcsA K+ channel of Streptomyces lividans (see TC #1.A.1). Supporting this model, modification of the four putative selectivity filter glycine residues (one in each P-loop) in KtrB of V. alginolyticus altered the K+ affinity (100 fold) and selectivity, altering the K+/Na+ selectivity (Tholema et al., 2005). Two homologues of the V. alginolyticus KtrAB are found in B. subtilis. Both systems catalyze K+ uptake but with differing Kms: 1 mM for KtrAB and 10 mM for KtrCD (Holtmann et al., 2003).

The E. coli TrkH and TrkG proteins are complexed to two peripheral membrane proteins, TrkA, the ATP/NAD+-binding protein, and TrkE, an ATP-binding protein. The peripheral membrane proteins are thought to function in regulation rather than energy coupling. TrkE maps to the sapABCDF operon which encodes an ABC transporter (TC #3.A.1.5.5), and the SapD ATP binding cassette (ABC) protein of E. coli can stimulate K+ uptake via either TrkH or TrkG (Harms et al., 2001). Therefore, SapD is probably TrkE. ATP binding to SapD, rather than ATP hydrolysis, appears to activate. Thus, the pmf drives transport while ATP binding activates transport. At least one other ATP-activating protein is probably present in the E. coli cell (Harms et al., 2001).

TrkA family members regulate various K+ transporters in all three domains of life. These regulatory subunits are generally called K+ transport/nucleotide binding subunits (Bateman et al., 2000). Systems regulated include TrkG/H (TC #2.A.38.1.1) regulated by TrkA (with two KTN domains) and KtrB (TC #2.A.38.4.2) regulated by KtrA (Roosild et al., 2002). In addition, homologous regulatory domains are sometimes incorporated into the transporter polypeptide chains as in the case of the KefC and KefB proteins of E. coli (TC #2.A.37.1.1 and 2.A.37.1.2, respectively).

TrkA domains can bind NAD+ and NADH, possibly allowing K+ transporters to be responsive to the redox state of the cell. The ratio of NADH/NAD+ may control gating. Multiple crystal structures of two KTN domains complexed with NAD+ or NADH reveal that these ligands control the oligomeric (tetrameric) state of KTN. The results suggest that KTN is inherently flexible, undergoing a large conformational change through a hinge motion (Roosild et al., 2002). The KTN domains of Kef channels interact dynamically with the transporter. The KTN conformation then controls permease activity (Roosild et al., 2002).

Both yeast transport systems are believed to function by K+:H+ symport, but the wheat protein functions by K+:Na+ symport. It is possible that some of these proteins can function by a channel-type mechanism. Positively charged residues in TMS8 of several ktr/Trk/HKT transporters probably face the channel and block a conformational change that is essential for channel activity while allowing secondary active transport (Kato et al., 2007).

KtrB is the K+-translocating subunit of the K+-uptake system KtrAB. It is a member of the superfamily of K+transporters (SKT proteins) with other sub-families occurring in archaea, bacteria, fungi, plants and trypanosomes (Hänelt et al., 2011). SKT proteins may have originated from small K+ channels by at least two gene duplication and two gene fusion events. They contain four covalently linked M(1)PM(2) domains, in which M(1) and M(2) stand for transmembrane stretches, and P for a P-loop, which folds back from the external medium into the membrane. SKT proteins distinguish themselves in two important aspects from K+ channels: first, with just one conserved glycine residue in their P-loops they contain a much simpler K+-selectivity filter sequence than K+ channels with their conserved Thr-Val-Gly-Tyr-Gly sequence. Secondly, the middle part M(2C2) from the long transmembrane stretch M(2C) of KtrB from the bacterium Vibrio alginolyticus forms a gate inside the membrane, which prevents K+ permeation to the cytoplasm. Hänelt et al. (2011) discuss the mechanism of K+ transport via KtrB and other SKT proteins and how the KtrA protein regulates the transport activity.

The generalized transport reaction catalyzed by the Trk family members is therefore probably:

K+ (out) + H+ (out) ⇌ K+ (in) + H+ (in)